slc4a2a (ZFIN:ZDB-GENE-051101-2)
GO-CAM causal activity model. Organism: Danio rerio.

Annotated activities:
- slc4a2a has chloride:bicarbonate antiporter activity [direct assay: PMID 15914778]
- slc4a2a acts causally upstream of or within monoatomic anion transport [direct assay: PMID 15914778]
Other statements:
- slc4a2a (located in apical plasma membrane) [direct assay: PMID 15914778]
- slc4a2a (located in basolateral plasma membrane) [direct assay: PMID 15914778]